MNXR115575: ABC-type fatty-acyl-CoA transporter

Reaction: H(+) (MNXM1) [side 1] + ADP (MNXM40333) [side 1] + a long-chain fatty acyl-CoA (MNXM734221) [side 2] + phosphate (MNXM9) [side 1] = ATP (MNXM3) [side 1] + a long-chain fatty acyl-CoA (MNXM734221) [side 1] + H2O (WATER) [side 1]
Mass and charge balanced. Transport between compartments.
EC numbers: 7.6.2.4 (ABC-type fatty-acyl-CoA transporter)

The same reaction in each source database:
- MetaCyc 3.6.3.47-RXN: a long-chain fatty acyl-CoA [inside] + H2O [inside] + ATP [inside] => a long-chain fatty acyl-CoA [outside] + phosphate [inside] + ADP [inside] + H+ [inside]
